Organism: Homo sapiens
Source: CORUM
Cell line: HeLa cells
Purification: coimmunoprecipitation; molecular sieving; ion exchange chromatography
Reference: PMID 16603771

Subunits (9):
- BAZ1B (bromodomain adjacent to zinc finger domain 1B): Tyrosine-protein kinase BAZ1B
- DDX21 (DExD-box helicase 21): Nucleolar RNA helicase 2
- DEK (DEK proto-oncogene): Protein DEK
- ERCC6 (ERCC excision repair 6, chromatin remodeling factor): DNA excision repair protein ERCC-6
- MYBBP1A (MYB binding protein 1a): Myb-binding protein 1A
- MYO1C (myosin IC): Unconventional myosin-Ic
- SF3B1 (splicing factor 3b subunit 1): Splicing factor 3B subunit 1
- SMARCA5 (SNF2 related chromatin remodeling ATPase 5): SWI/SNF-related matrix-associated actin-dependent regulator of chromatin subfamily A member 5
- SPEF2 (sperm flagellar and cilia associated 2): Sperm flagellar protein 2

Complex: B-WICH complex
Interactions in the B-WICH complex depend on RNA and active transcription. U1 small nuclear ribonucleoprotein 1 SNRP homolog protein was nor available at the time of annotation.
Functions: nucleus; chromatin remodeling; DNA-templated transcription
